RHEA:18857: lithocholate 6beta-hydroxylase

Enzyme classification: EC 1.14.14.138, lithocholate 6beta-hydroxylase
Equation: lithocholate + reduced [NADPH--hemoprotein reductase] + O2 = 6beta-hydroxylithocholate + oxidized [NADPH--hemoprotein reductase] + H2O + H(+)
Left side:
- lithocholate: CHEBI:29744; formula C24H39O3, charge -1; SMILES C[C@H](CCC(=O)[O-])[C@H]1CC[C@H]2[C@@H]3CC[C@@H]4C[C@H](O)CC[C@]4(C)[C@H]3CC[C@]12C
- reduced [NADPH--hemoprotein reductase]: GENERIC:11964; reactive part FMNH2 (CHEBI:57618)
- O2 [dioxygen]: CHEBI:15379; formula O2, charge 0; SMILES O=O
Right side:
- 6beta-hydroxylithocholate [murideoxycholate]: CHEBI:58876; formula C24H39O4, charge -1; SMILES C[C@H](CCC(=O)[O-])[C@H]1CC[C@H]2[C@@H]3C[C@@H](O)[C@@H]4C[C@H](O)CC[C@]4(C)[C@H]3CC[C@]12C
- oxidized [NADPH--hemoprotein reductase]: GENERIC:11965; reactive part FMN (CHEBI:58210)
- H2O [water]: CHEBI:15377; formula H2O, charge 0; SMILES O
- H(+) [hydron]: CHEBI:15378; formula H, charge 1; SMILES [H+]
Reaction SMILES (left to right): [H][C@]12CC[C@]3([H])[C@]([H])(CC[C@@]4(C)[C@@]3([H])CC[C@]4([H])[C@H](C)CCC(=O)[O-])[C@@]1(C)CC[C@@H](O)C2.CC1=C(C)C=C2C(=C1)NC1=C(NC(=O)NC1=O)N2C[C@H](O)[C@H](O)[C@H](O)COP(=O)([O-])[O-].O=O>>[H][C@@]12C[C@@H](O)[C@]3([H])C[C@H](O)CC[C@]3(C)[C@@]1([H])CC[C@@]1(C)[C@@]2([H])CC[C@]1([H])[C@H](C)CCC(=O)[O-].CC1=C(C)C=C2C(=C1)/N=C1/C(=O)[N-]C(=O)N=C1N2C[C@H](O)[C@H](O)[C@H](O)COP(=O)([O-])[O-].[H]O[H].[H+]
Status: approved, chemically balanced.
Gene Ontology function: GO:0033777 lithocholate 6beta-hydroxylase activity
Cross-references: MetaCyc 1.14.13.94-RXN; KEGG R07203

Enzymes curated in Swiss-Prot (1 proteins, 1 organisms):
- Mesocricetus auratus (Golden hamster): CYP3A10, Lithocholate 6-beta-hydroxylase (Q64148; experimental; PMID:8484723)

Literature: PMID:8484723, PMID:12543708, PMID:1840595
